One subsystem of OptFlux repository model iTO977, a genome-scale metabolic model of Saccharomyces cerevisiae S288C: 13 reactions and 5 genes.

1. nucleoside-diphosphatase (ADP)
   ADP_C10H15N5O10P2 => phosphate_H3O4P + AMP_C10H14N5O7P  (cytoplasm)
   Genes: YND1 [YER005W]

2. nucleoside-diphosphatase (GDP)
   GDP_C10H15N5O11P2 => phosphate_H3O4P + GMP_C10H14N5O8P  (cytoplasm)
   Genes: YND1 [YER005W] and GDA1 [YEL042W]

3. nucleoside-diphosphatase (UDP)
   UDP_C9H14N2O12P2 => UMP_C9H13N2O9P + phosphate_H3O4P  (cytoplasm)
   Genes: YND1 [YER005W]

4. 5'-nucleotidase (UMP)
   UMP_C9H13N2O9P => phosphate_H3O4P + uridine_C9H12N2O6  (cytoplasm)
   Genes: SDT1 [YGL224C]

5. 5'-nucleotidase (IMP)
   IMP_C10H13N4O8P => inosine_C10H12N4O5 + phosphate_H3O4P  (cytoplasm)
   Genes: ISN1 [YOR155C]

6. 5'-nucleotidase (CMP)
   CMP_C9H14N3O8P => cytidine_C9H13N3O5 + phosphate_H3O4P  (cytoplasm)
   Genes: SDT1 [YGL224C]

7. GTP diphosphohydrolase
   GTP_C10H16N5O14P3 => 2 phosphate_H3O4P + GMP_C10H14N5O8P  (cytoplasm)
   Genes: YND1 [YER005W]

8. ATP diphosphohydrolase
   ATP_C10H16N5O13P3 => 2 phosphate_H3O4P + AMP_C10H14N5O7P  (cytoplasm)
   Genes: YND1 [YER005W]

9. UTP diphosphohydrolase
   UTP_C9H15N2O15P3 => UMP_C9H13N2O9P + 2 phosphate_H3O4P  (cytoplasm)
   Genes: YND1 [YER005W]

10. ribonucleoside-triphosphate reductase (ATP)
   Oxidized thioredoxin + ATP_C10H16N5O13P3 => dATP_C10H16N5O12P3 + Reduced thioredoxin  (cytoplasm)
   Genes: TRX1 [YLR043C]

11. ribonucleoside-triphosphate reductase (CTP)
   Reduced thioredoxin + CTP_C9H16N3O14P3 <=> Oxidized thioredoxin + dCTP_C9H16N3O13P3  (cytoplasm)
   Genes: TRX1 [YLR043C]

12. ribonucleoside-triphosphate reductase (GTP)
   Reduced thioredoxin + GTP_C10H16N5O14P3 <=> Oxidized thioredoxin + dGTP_C10H16N5O13P3  (cytoplasm)
   Genes: TRX1 [YLR043C]

13. ribonucleoside-triphosphate reductase (UTP)
   Oxidized thioredoxin + dUTP_C9H15N2O14P3 => UTP_C9H15N2O15P3 + Reduced thioredoxin  (cytoplasm)
   Genes: TRX1 [YLR043C]

Subsystem: Nucleotide Salvage Pathway